MNXR163168: UAGPT3 2

Reaction: N-acetyl-beta-D-mannosaminyl-1,4-N-acetyl-D-glucosaminyldiphosphoundecaprenol (MNXM1092496) + UDP (MNXM1102128) = UDP-N-acetyl-alpha-D-mannosamine (MNXM1101258) + Undecaprenyl diphospho N-acetyl-glucosamine (MNXM1363753)
Not balanced or not checked.
Compounds:
- N-acetyl-beta-D-mannosaminyl-1,4-N-acetyl-D-glucosaminyldiphosphoundecaprenol (MNXM1092496; biggM:abdmagdpu)
- UDP (MNXM1102128; chebi:58223), C9H11N2O12P2, charge -3, SMILES O=C1C=CN([C@@H]2O[C@H](COP(=O)([O-])OP(=O)([O-])[O-])[C@@H](O)[C@H]2O)C(=O)N1
- UDP-N-acetyl-alpha-D-mannosamine (MNXM1101258; chebi:68623), C17H25N3O17P2, charge -2, SMILES CC(=O)N[C@@H]1[C@@H](OP(=O)([O-])OP(=O)([O-])OC[C@H]2O[C@@H](N3C=CC(=O)NC3=O)[C@H](O)[C@@H]2O)O[C@H](CO)[C@@H](O)[C@@H]1O
- Undecaprenyl diphospho N-acetyl-glucosamine (MNXM1363753; biggM:unaga), C63H103NO12P2, charge -2, SMILES CC(=O)NC1C(OP(=O)([O-])OP(=O)([O-])OCC=C(C)CCC=C(C)CCC=C(C)CCC=C(C)CCC=C(C)CCC=C(C)CCC=C(C)CCC=C(C)CCC=C(C)CCC=C(C)CCC=C(C)C)OC(CO)C(O)C1O

The same reaction in each source database:
- BiGG UAGPT3_2 (UAGPT3 2): UDP C9H11N2O12P2 + N-acetyl-beta-D-mannosaminyl-1,4-N-acetyl-D-glucosaminyldiphosphoundecaprenol = H+ + UDP-N-acetyl-D-mannosamine + Undecaprenyl diphospho N-acetyl-glucosamine
